Olfr651 (MGI:MGI:3030485)
Organism: Mus musculus
Type: Gene Ontology causal activity model

Annotated activities:
- Or52h9 acts causally upstream of or within G protein-coupled receptor signaling pathway [PMID 14611657]
- Or52h9 acts causally upstream of or within sensory perception of smell [PMID 14611657]
- Or52h9 has olfactory receptor activity [PMID 14611657]
Other statements:
- Or52h9 (located in membrane) [PMID 14611657]